fat3a (ZFIN:ZDB-GENE-060929-1254)
GO-CAM causal activity model. Organism: Danio rerio.

Annotated activities:
- fat3a acts causally upstream of or within cartilage morphogenesis [mutant phenotype: PMID 25340762]